A biosynthetic gene cluster
Organism: Diffractella curvata (NCBI taxon 2819868)
Biosynthetic class: PKS
Locus: LC516887.1, positions 8212-41229
Annotation: completeness unknown, quality questionable.

Genes, in cluster order
- zopK (BBU42017.1; 281 aa, - strand): putative alpha-ketoglutarate dependent dioxygenase
- zopP (BBU42018.1; 265 aa, - strand): putative hypothetical protein
- zopO (BBU42019.1; 472 aa, + strand): putative transcription factor
- zopD (BBU42020.1; 515 aa, - strand): putative transporter. predicted role: transport
- zopI (BBU42021.1; 492 aa, + strand): putative 2-methylcitrate dehydratase
- zopC (BBU42022.1; 263 aa, - strand): putative hypothetical protein
- zopL (BBU42023.1; 501 aa, + strand): putative transporter. predicted role: transport
- zopQ (BBU42024.1; 186 aa, - strand): putative isochorismatase-family protein. predicted role: biosynthetic, additional
- zopN (BBU42025.1; 205 aa, + strand): putative hypothetical protein
- zopA (BBU42026.1; 2620 aa, - strand): putative polyketide synthase. predicted role: biosynthetic; domain order PKS_KS(Iterative-KS) - PKS_AT - PKS_DH - cMT - PKS_ER - PKS_KR - PKS_PP
- zopM (BBU42027.1; 221 aa, - strand): putative hydrolase
- zopJ (BBU42028.1; 440 aa, + strand): putative citrate synthase

References: PMID 32065755

This cluster makes zopfiellin (MIBiG BGC0002222).

Compounds
- zopfiellin: SMILES O=C(OC1=O)C2=C1[C@@]([C@H](O)CCCC)([H])CC(C(OC3=O)=O)=C3[C@H](CCCC)C2